References for The Centipede Spooky Toxin (Scoloptoxin-15) Family (TC 8.B.44)

Luo, L., B. Li, S. Wang, F. Wu, X. Wang, P. Liang, R. Ombati, J. Chen, X. Lu, J. Cui, Q. Lu, L. Zhang, M. Zhou, C. Tian, S. Yang, and R. Lai. (2018). Centipedes subdue giant prey by blocking KCNQ channels. Proc. Natl. Acad. Sci. USA 115: 1646-1651.
Wang, Y., C. Yin, H. Zhang, P.M. Kamau, W. Dong, A. Luo, L. Chai, S. Yang, and R. Lai. (2022). Venom resistance mechanisms in centipede show tissue specificity. Curr. Biol. 32: 3556-3563.e3.